aifm3 (ZFIN:ZDB-GENE-140619-2)
GO-CAM causal activity model. Organism: Danio rerio.

Annotated activities:
- aifm3 acts causally upstream of or within pronephros morphogenesis [PMID 28121514]